# KLF6 (KLF transcription factor 6)

Organism: Homo sapiens
Source: CollecTRI2
Regulator class: DNA-binding transcription factor
Content: signed links from curated resources and from text mining of abstracts (ExTRI2); counts in brackets are statements of an increase or a decrease

Activated targets (78):
- CLDN3 (claudin 3): ExTRI2; PMID 31136981
- TXNIP (thioredoxin interacting protein): ExTRI2, TRRUST, GEREDB, NTNU Curated (5 up, 0 down); PMID 19808645
- DCTN6 (dynactin subunit 6): ExTRI2; PMID 19333010
- CGB3 (chorionic gonadotropin subunit beta 3): TRRUST; PMID 21799854
- LTC4S (leukotriene C4 synthase): TRRUST, DoRothEA_A; PMID 10722737
- CXCL8 (C-X-C motif chemokine ligand 8): CytReg (2 up, 0 down); PMID 24634218
- TAL1 (TAL bHLH transcription factor 1, erythroid differentiation factor): ExTRI2; PMID 16234353
- CERS2 (ceramide synthase 2): ExTRI2, TRRUST (7 up, 0 down); PMID 22169644, 21928351
- ACSL4 (acyl-CoA synthetase long chain family member 4): ExTRI2; PMID 37530646
- SREBF2 (sterol regulatory element binding transcription factor 2): ExTRI2; PMID 30858363
- TWIST1 (twist family bHLH transcription factor 1): ExTRI2 (3 up, 0 down); PMID 30590988, 23345607
- ATF3 (activating transcription factor 3): ExTRI2, TRRUST, GOA, SIGNOR, DoRothEA_A (14 up, 0 down); PMID 18755691, 36615000, 36538054
- DAPK2 (death associated protein kinase 2): ExTRI2, TRRUST, TFactS, GEREDB, DoRothEA_A (8 up, 0 down); PMID 18521079
- CCL20 (C-C motif chemokine ligand 20): ExTRI2, NTNU Curated; PMID 21109018, 25010049
- LINC00707 (long intergenic non-protein coding RNA 707): ExTRI2; PMID 37784093
- PRDM1 (PR/SET domain 1): ExTRI2; PMID 27539853
- PCK2 (phosphoenolpyruvate carboxykinase 2, mitochondrial): ExTRI2; PMID 23353867
- IGF1R (insulin like growth factor 1 receptor): ExTRI2, TRRUST, GEREDB (3 up, 0 down); PMID 15131018, 18174288, 24281069, 24863809
- MMP28 (matrix metallopeptidase 28): ExTRI2 (5 up, 0 down); PMID 32760202
- CXCR4 (C-X-C motif chemokine receptor 4): ExTRI2; PMID 20430021
- PSG5 (pregnancy specific beta-1-glycoprotein 5): ExTRI2, TRRUST (7 up, 0 down); PMID 21799854, 23418492, 9083102, 16563348, 11429296, 26874000
- LGALS1 (galectin 1): ExTRI2; PMID 34894601
- CHI3L1 (chitinase 3 like 1): ExTRI2; PMID 25230316
- ALOX5 (arachidonate 5-lipoxygenase): ExTRI2 (2 up, 0 down); PMID 24130502
- PRRX2 (paired related homeobox 2): ExTRI2; PMID 24881871
- TAGLN (transgelin): ExTRI2; PMID 23840546
- TP53 (tumor protein p53): ExTRI2, GEREDB (3 up, 1 down); PMID 17347668, 30868974, 21563203
- AGT (angiotensinogen): ExTRI2 (2 up, 0 down); PMID 33380422
- TFPI2 (tissue factor pathway inhibitor 2): ExTRI2, TRRUST; PMID 18053161
- ICAM1 (intercellular adhesion molecule 1): ExTRI2 (2 up, 0 down); PMID 34427537, 33793019
- ERVFRD-1 (endogenous retrovirus group FRD member 1, envelope): ExTRI2; PMID 25537765
- CCL2 (C-C motif chemokine ligand 2): ExTRI2, IntAct, CytReg (3 up, 1 down); PMID 24634218, 30590988
- PYCARD (PYD and CARD domain containing): ExTRI2; PMID 24324791
- MAP1LC3A (microtubule associated protein 1 light chain 3 alpha): ExTRI2; PMID 28808340
- PSG3 (pregnancy specific beta-1-glycoprotein 3): ExTRI2, TRRUST (3 up, 0 down); PMID 21799854, 25537765
- TNFSF12 (TNF superfamily member 12): ExTRI2; PMID 24324791
- NOS2 (nitric oxide synthase 2): ExTRI2, HTRI, TRRUST, DoRothEA_A (10 up, 1 down); PMID 12590140, 23831683, 22711891, 25010049, 25189382, 19708781, 35014478
- BAX (BCL2 associated X, apoptosis regulator): ExTRI2; PMID 32210535
- SELE (selectin E): ExTRI2; PMID 34427537
- LAMA1 (laminin subunit alpha 1): ExTRI2, TRRUST, GEREDB, NTNU Curated (3 up, 0 down); PMID 17141338
- MIR520D (microRNA 520d): ExTRI2; PMID 35664070
- PEPD (peptidase D): ExTRI2 (7 up, 0 down); PMID 38159857
- ENG (endoglin): ExTRI2, NTNU Curated (10 up, 0 down); PMID 12433697, 26850053, 25398480, 19076057, 30753095, 31189661
- PLAU (plasminogen activator, urokinase): ExTRI2, NTNU Curated (9 up, 0 down); PMID 10666204, 12433697
- KRT4 (keratin 4): ExTRI2, NTNU Curated (3 up, 0 down); PMID 10802067
- ATG7 (autophagy related 7): ExTRI2 (3 up, 0 down); PMID 28808340
- MLIP (muscular LMNA interacting protein): ExTRI2; PMID 12740910
- OTX2 (orthodenticle homeobox 2): ExTRI2; PMID 15201224, 20816794
- ZIC2 (Zic family zinc finger 2): ExTRI2; PMID 19250931
- ABCG2 (ATP binding cassette subfamily G member 2 (JR blood group)): ExTRI2; PMID 34894601
- ARF1 (ARF GTPase 1): ExTRI2; PMID 23943872
- SOX11 (SRY-box transcription factor 11): ExTRI2; PMID 19250931
- ALB (albumin): ExTRI2, GEREDB (3 up, 0 down); PMID 18822210, 17196295
- INSL3 (insulin like 3): ExTRI2 (4 up, 0 down); PMID 26874000, 35666805, 36499388
- CDKN1A (cyclin dependent kinase inhibitor 1A): ExTRI2, TRRUST, NTNU Curated (31 up, 8 down); PMID 12740910, 18822210, 23085750, 15172991, 22277651, 35422483, 20430021, 17297474 and 21 more
- PPP3CA (protein phosphatase 3 catalytic subunit alpha): ExTRI2; PMID 36086974
- GJA1 (gap junction protein alpha 1): ExTRI2; PMID 25537765
- CDH1 (cadherin 1): ExTRI2, TRRUST (4 up, 3 down); PMID 16702959, 22277651, 32733026, 20844588, 31632477, 21538018, 17196295
- ITGAM (integrin subunit alpha M): ExTRI2; PMID 23977008
- HSPA5 (heat shock protein family A (Hsp70) member 5): ExTRI2; PMID 34894601
- GATA1 (GATA binding protein 1): ExTRI2 (2 up, 0 down); PMID 16234353
- GMNN (geminin DNA replication inhibitor): ExTRI2; PMID 19250931
- NLRP3 (NLR family pyrin domain containing 3): ExTRI2 (2 up, 0 down); PMID 34710881
- ERVW-1 (endogenous retrovirus group W member 1, envelope): ExTRI2 (4 up, 0 down); PMID 25537765, 34894601
- CDKN1B (cyclin dependent kinase inhibitor 1B): ExTRI2 (2 up, 0 down); PMID 19333010, 21552502
- TRIB3 (tribbles pseudokinase 3): ExTRI2; PMID 23353867
- HIF1A (hypoxia inducible factor 1 subunit alpha): ExTRI2; PMID 31908054
- KRT12 (keratin 12): ExTRI2, TRRUST, GEREDB; PMID 12407152
- MAGT1 (magnesium transporter 1): ExTRI2; PMID 35796007
- PMAIP1 (phorbol-12-myristate-13-acetate-induced protein 1): ExTRI2, TRRUST (2 up, 0 down); PMID 22718761
- KPNA1 (karyopherin subunit alpha 1): ExTRI2; PMID 27213272
- VCAM1 (vascular cell adhesion molecule 1): ExTRI2; PMID 33793019
- KLF1 (KLF transcription factor 1): ExTRI2; PMID 16234353
- GATA4 (GATA binding protein 4): ExTRI2; PMID 20430021
- TGFB1 (transforming growth factor beta 1): ExTRI2, CytReg, GEREDB, NTNU Curated (15 up, 4 down); PMID 9837963, 19076057, 16611854, 18615188, 12794452, 21849067, 16164628, 12433697 and 3 more
- ACVRL1 (activin A receptor like type 1): ExTRI2 (7 up, 0 down); PMID 23048070, 26850053, 31189661
- SREBF1 (sterol regulatory element binding transcription factor 1): ExTRI2; PMID 30858363
- PDGFB (platelet derived growth factor subunit B): ExTRI2; PMID 37047421, 30858363

Repressed targets (57):
- ABCB4 (ATP binding cassette subfamily B member 4): ExTRI2 (1 up, 1 down); PMID 17196161
- AFP (alpha fetoprotein): ExTRI2 (0 up, 2 down); PMID 18822210, 17196295
- ANGPT1 (angiopoietin 1): ExTRI2; PMID 21567441
- BCL2 (BCL2 apoptosis regulator): ExTRI2 (0 up, 2 down); PMID 21538018, 23322324, 16833187
- BCL2L1 (BCL2 like 1): ExTRI2, GEREDB (1 up, 1 down); PMID 17347668
- BCL6 (BCL6 transcription repressor): ExTRI2 (0 up, 2 down); PMID 27539853
- BECN1 (beclin 1): ExTRI2 (3 up, 2 down); PMID 28808340, 37391422
- CCND1 (cyclin D1): ExTRI2, TRRUST (1 up, 6 down); PMID 18822210, 17347668, 20660366, 17196295, 16833187, 15172998
- CDK4 (cyclin dependent kinase 4): ExTRI2 (1 up, 1 down); PMID 17347668, 15172998
- CLDN11 (claudin 11): ExTRI2; PMID 31136981
- COL1A1 (collagen type I alpha 1 chain): ExTRI2; PMID 22961688
- COL1A2 (collagen type I alpha 2 chain): ExTRI2; PMID 22961688
- CSF2 (colony stimulating factor 2): ExTRI2 (0 up, 2 down); PMID 25923510, 27619163
- CTNNB1 (catenin beta 1): ExTRI2; PMID 17196295, 16702959
- CXCL2 (C-X-C motif chemokine ligand 2): CytReg (1 up, 1 down); PMID 24634218
- DLK1 (delta like non-canonical Notch ligand 1): ExTRI2, SIGNOR, GEREDB (0 up, 10 down); PMID 15917248
- DMP1 (dentin matrix acidic phosphoprotein 1): ExTRI2 (1 up, 1 down); PMID 33200415
- DPT (dermatopontin): ExTRI2; PMID 28679947
- DSPP (dentin sialophosphoprotein): ExTRI2 (1 up, 1 down); PMID 33200415
- E2F1 (E2F transcription factor 1): ExTRI2 (0 up, 2 down); PMID 29726817, 27780824
- EGFR (epidermal growth factor receptor): ExTRI2; PMID 27779691
- FAM3C (FAM3 metabolism regulating signaling molecule C): ExTRI2; PMID 34378027
- FN1 (fibronectin 1): ExTRI2; PMID 21567441
- GCK (glucokinase): ExTRI2, NTNU Curated (3 up, 1 down); PMID 22095588
- HBG1 (hemoglobin subunit gamma 1): ExTRI2; PMID 33368182
- IFNG (interferon gamma): ExTRI2; PMID 35014478
- IL10 (interleukin 10): ExTRI2; PMID 24324791
- IL4 (interleukin 4): ExTRI2; PMID 35014478
- INS (insulin): ExTRI2; PMID 22095588
- MDM2 (MDM2 proto-oncogene): ExTRI2 (0 up, 4 down); PMID 21563203
- MIR10B (microRNA 10b): ExTRI2; PMID 23353867
- MIR1301 (microRNA 1301): ExTRI2 (0 up, 2 down); PMID 30868974
- MIR223 (microRNA 223): ExTRI2 (0 up, 4 down); PMID 31262200
- MMP14 (matrix metallopeptidase 14): ExTRI2 (6 up, 1 down); PMID 26850053
- MMP9 (matrix metallopeptidase 9): ExTRI2, HTRI, TRRUST, DoRothEA_A (0 up, 7 down); PMID 17071613, 22211962, 27510817, 28638268, 21538018, 23322324
- MTOR (mechanistic target of rapamycin kinase): ExTRI2 (1 up, 1 down); PMID 37391422
- NOX4 (NADPH oxidase 4): ExTRI2; PMID 35973366
- NR0B2 (nuclear receptor subfamily 0 group B member 2): ExTRI2; PMID 32462764
- PCNA (proliferating cell nuclear antigen): ExTRI2, GEREDB (0 up, 3 down); PMID 17297474, 27510817
- PDGFRB (platelet derived growth factor receptor beta): ExTRI2; PMID 22961688
- PPARA (peroxisome proliferator activated receptor alpha): ExTRI2 (2 up, 1 down); PMID 23353867
- PPARG (peroxisome proliferator activated receptor gamma): ExTRI2, GEREDB, NTNU Curated (1 up, 6 down); PMID 19808645, 24385430, 25686501, 17903364, 21109018
- PTGS2 (prostaglandin-endoperoxide synthase 2): ExTRI2; PMID 35014478
- PTTG1 (PTTG1 regulator of sister chromatid separation, securin): ExTRI2, TRRUST (1 up, 9 down); PMID 20116377, 23977008, 35449340
- RET (ret proto-oncogene): ExTRI2; PMID 19494112
- SERPINA1 (serpin family A member 1): GEREDB; PMID 16431954
- SHH (sonic hedgehog signaling molecule): ExTRI2; PMID 19494112
- SIRT5 (sirtuin 5): ExTRI2 (0 up, 2 down); PMID 34149393
- SNAI1 (snail family transcriptional repressor 1): ExTRI2; PMID 31632477, 28638268
- SNAI2 (snail family transcriptional repressor 2): ExTRI2; PMID 31632477, 28638268
- TGFBR1 (transforming growth factor beta receptor 1): ExTRI2 (1 up, 1 down); PMID 33769671, 12433697
- THBS4 (thrombospondin 4): ExTRI2 (0 up, 4 down); PMID 25987545, 29807011
- TJP1 (tight junction protein 1): ExTRI2; PMID 31136981
- TNF (tumor necrosis factor): ExTRI2 (1 up, 2 down); PMID 24324791, 22486562, 35014478
- VEGFA (vascular endothelial growth factor A): ExTRI2, GEREDB (1 up, 2 down); PMID 16778100, 21538018, 29410288, 19097929
- VIM (vimentin): ExTRI2 (0 up, 2 down); PMID 31632477, 31136981, 28638268
- WEE1 (WEE1 G2 checkpoint kinase): ExTRI2; PMID 15735666

Targets with no sign in the literature, given a positive sign by the database's default rules (30):
- A2M (alpha-2-macroglobulin): ExTRI2; PMID 16431954
- ABCC3 (ATP binding cassette subfamily C member 3): ExTRI2; PMID 17196161
- ACP2 (acid phosphatase 2, lysosomal): ExTRI2; PMID 16431954
- AKT1 (AKT serine/threonine kinase 1): ExTRI2; PMID 21538018
- ASAH1 (N-acylsphingosine amidohydrolase 1): ExTRI2, TRRUST; PMID 16500425
- BSG (basigin (Ok blood group)): ExTRI2; PMID 35132181
- CA3 (carbonic anhydrase 3): ExTRI2; PMID 9310334
- CDH2 (cadherin 2): ExTRI2; PMID 31632477
- CHMP2B (charged multivesicular body protein 2B): ExTRI2; PMID 36907288
- CLDN5 (claudin 5): ExTRI2; PMID 34605354
- CP (ceruloplasmin): ExTRI2; PMID 2159939, 1321061
- CTSB (cathepsin B): ExTRI2; PMID 16431954
- HNF1A (HNF1 homeobox A): ExTRI2; PMID 2263635
- IGF2BP2 (insulin like growth factor 2 mRNA binding protein 2): ExTRI2; PMID 37530646
- JUN (Jun proto-oncogene, AP-1 transcription factor subunit): ExTRI2; PMID 15378003
- LHB (luteinizing hormone subunit beta): NTNU Curated; PMID 20553777
- MAML1 (mastermind like transcriptional coactivator 1): TFactS
- METTL3 (methyltransferase 3, N6-adenosine-methyltransferase complex catalytic subunit): ExTRI2; PMID 37530646
- MSRA (methionine sulfoxide reductase A): NTNU Curated; PMID 12824466
- MUC1 (mucin 1, cell surface associated): ExTRI2; PMID 29463649
- MYC (MYC proto-oncogene, bHLH transcription factor): ExTRI2; PMID 16702959
- NFKBIA (NFKB inhibitor alpha): IntAct; PMID 24634218
- PFKFB3 (6-phosphofructo-2-kinase/fructose-2,6-biphosphatase 3): ExTRI2; PMID 21987444
- PIK3CD (phosphatidylinositol-4,5-bisphosphate 3-kinase catalytic subunit delta): ExTRI2; PMID 21538018
- RAC1 (Rac family small GTPase 1): ExTRI2; PMID 26876204
- SCO2 (synthesis of cytochrome C oxidase 2): ExTRI2; PMID 25689250
- SERPINH1 (serpin family H member 1): ExTRI2; PMID 12235161
- SRSF1 (serine and arginine rich splicing factor 1): ExTRI2; PMID 22859706
- TCEAL1 (transcription elongation factor A like 1): ExTRI2; PMID 35422483
- VAV3 (vav guanine nucleotide exchange factor 3): ExTRI2; PMID 26876204
